Regulon: MsmR1 regulon
Organism: Bifidobacterium longum subsp. infantis ATCC 15697
Source: RegPrecise 3
Regulator type: Transcription factor
Size: 1 genes in 1 operons
Method: comparative genomics reconstruction; positions are relative to the first gene's start codon
Biological process: Alpha-galactosides utilization
Effector: Alpha-galactosides
Regulator family: LacI
Regulator locus tag: Blon_1483
Regulog: MsmR1 - Bifidobacteriaceae

Regulated operons:
- msmR1. Site: TTTTGAAACCGGTTTCAGAA at -210 (score 6.2). Genes: msmR1 (Blon_1483): Transcriptional regulator of alpha-galactoside utilization, LacI family.
